thiolactomycin biosynthetic gene cluster from Salinispora pacifica DSM 45543 = CNS-863 (MIBiG BGC0001237)

Organism: Salinispora pacifica DSM 45543 = CNS-863 (NCBI taxon 999542)
Biosynthetic class: PKS
Locus: KT282100.1
Annotation: completeness unknown, quality questionable.

Compounds
- thiolactomycin: C11H14O2S, 210.0715 Da; SMILES C\C(C=C)=C/[C@@]1(C)SC(=O)C(C)=C1O; bioactivity: antibacterial; database ids npatlas:NPA07080

Genes, in cluster order
- tlmI (ALJ49909.1): TlmI. predicted role: biosynthetic; domain order AMP-binding - PCP - Thioesterase
- tlmH (ALJ49910.1): TlmH. predicted role: biosynthetic; domain order PKS_KS(Modular-KS) - PKS_AT - PKS_DH - PKS_KR - ACP - Heterocyclization
- tlmG (ALJ49911.1): TlmG. predicted role: biosynthetic, additional; domain order PKS_KS(Hybrid-KS) - ACP
- tlmF (ALJ49912.1): TlmF. predicted role: biosynthetic, additional; domains p450
- tlmE (ALJ49913.1): TlmE. predicted role: biosynthetic, additional; domain order PKS_KS(Iterative-KS)
- tlmD (ALJ49914.1): TlmD. predicted role: regulatory
- tlmC (ALJ49915.1): TlmC. predicted role: biosynthetic, additional
- tlmB (ALJ49916.1): TlmB. predicted role: biosynthetic, additional; domain order PKS_ER
- tlmA (ALJ49917.1): TlmA. predicted role: biosynthetic, additional; domain order Thioesterase
- tlmJ (ALJ49918.1): TlmJ. predicted role: regulatory

References: PMID 28393452